Organism: Vibrio cholerae serotype O1 (strain M66-2)

Member: Elongation factor P, gene efp (VCM66_2580), UniProt C3LS89
  Location: Cytoplasm
  Function: Involved in peptide bond synthesis. Alleviates ribosome stalling that occurs when 3 or more consecutive Pro residues or the sequence PPG is present in a protein, possibly by augmenting the peptidyl transferase activity of the ribosome. Modification of Lys-34 is required for alleviation.
  Evidence for the pathway: by sequence model
Member: Elongation factor protein EfpL, gene efpL (VCM66_1164), UniProt C3LLQ5
  Location: Cytoplasm
  Function: Involved in peptide bond synthesis. Alleviates ribosome stalling at di-proline-containing sequences; in rare cases stalled nascent peptides lacking di-Pro can also be rescued.
  Evidence for the pathway: by sequence model

Pathway: polypeptide chain elongation (protein biosynthesis) in Vibrio cholerae serotype O1 (strain M66-2).
